MET in type 1 papillary renal cell carcinoma
Organism: Homo sapiens. WikiPathways WP4205.
Classified as: cancer pathway; cancer; epithelial cell; papillary renal cell carcinoma; disease pathway; endothelial cell

MET activation by its ligand HGF induces MET kinase catalytic activity, which triggers transphosphorylation of Tyr1234 and Tyr1235. These two tyrosines engage various signal transducers, thus initiating a whole spectrum of biological activities driven by MET, collectively known as the invasive growth program; proliferation and survival (resistance to apoptotic signals), increased cell motility, cell dissociation (scattering), epithelial tubulogenesis, infiltration of tissues, and stimulation of angiogenesis (Appleman et al). The transducers interact with the intracellular multisubstrate docking site of MET either directly, such as GRB2, SHC, SRC, and the p85 regulatory subunit of PI3K, or indirectly through the scaffolding protein GAB1.
Phosphorylation of Tyr1349 and Tyr1356 of the multisubstrate docking site mediates interaction with GAB1, SRC, and SHC, while only Tyr 1356 is involved in the recruitment of GRB2, phospholipase C γ (PLC-γ), p85, and SHP2. 
GAB1 is a key coordinator of the cellular responses to MET and binds the MET intracellular region with high avidity, but low affinity. Upon interaction with MET, GAB1 becomes phosphorylated on several tyrosine residues which, in turn, recruit a number of signaling effectors, including PI3K, SHP2, and PLC-γ. GAB1 phosphorylation by MET results in a sustained signal that mediates most of the downstream signaling pathways. (Description adapted from Wikipedia).
MET is a proto-oncogene, meaning that regulated expression of the wild-type allele plays a role in normal physiologic processes, and malignant transformation occurs when MET activity is increased in- appropriately and/or constitutively activated (Appleman et al). Phosphorylation sites were added based on information from PhosphoSitePlus (R), www.phosphosite.org.

Interactions (the order is not curated; it follows the arrows of the diagram):
1. (foretinib, tivantinib) inhibits HGF (PMID 22042966)
2. HGF binds MET {P at Tyr1356, P at Tyr1234, P at Tyr1235, P at Tyr1349} [epithelial cell of proximal renal tubule]
3. MET {P at Tyr1356, P at Tyr1234, P at Tyr1235, P at Tyr1349} [epithelial cell of proximal renal tubule] leads to PTPs (PMID 22128289)
4. MET {P at Tyr1356, P at Tyr1234, P at Tyr1235, P at Tyr1349} [epithelial cell of proximal renal tubule] leads to CBL [epithelial cell of proximal renal tubule] (PMID 22128289)
5. MET {P at Tyr1356, P at Tyr1234, P at Tyr1235, P at Tyr1349} [epithelial cell of proximal renal tubule] leads to SRC {P at Tyr530, P at Tyr419} [epithelial cell of proximal renal tubule] (PMID 22128289)
6. MET {P at Tyr1356, P at Tyr1234, P at Tyr1235, P at Tyr1349} [epithelial cell of proximal renal tubule] leads to PLCG1 [epithelial cell of proximal renal tubule] (PMID 22128289)
7. MET {P at Tyr1356, P at Tyr1234, P at Tyr1235, P at Tyr1349} [epithelial cell of proximal renal tubule] leads to GAB1 [epithelial cell of proximal renal tubule]
8. MET {P at Tyr1356, P at Tyr1234, P at Tyr1235, P at Tyr1349} [epithelial cell of proximal renal tubule] leads to GRB2 [epithelial cell of proximal renal tubule]
9. MET {P at Tyr1356, P at Tyr1234, P at Tyr1235, P at Tyr1349} [epithelial cell of proximal renal tubule] leads to STAT3 [epithelial cell of proximal renal tubule] (PMID 22128289)
10. PTPs leads to Negative Met regulation [epithelial cell of proximal renal tubule]
11. CBL [epithelial cell of proximal renal tubule] leads to Negative Met regulation [epithelial cell of proximal renal tubule]
12. SRC {P at Tyr530, P at Tyr419} [epithelial cell of proximal renal tubule] leads to PTK2 {P at Tyr397, P at Tyr577, P at Tyr576} [epithelial cell of proximal renal tubule]
13. PTK2 {P at Tyr397, P at Tyr577, P at Tyr576} [epithelial cell of proximal renal tubule] leads to Invasion; Migration; Cell junction
14. PLCG1 [epithelial cell of proximal renal tubule] leads to PIP3 [epithelial cell of proximal renal tubule]
15. PIP3 [epithelial cell of proximal renal tubule] leads to DAG [epithelial cell of proximal renal tubule]
16. PIP3 [epithelial cell of proximal renal tubule] leads to IP3 [epithelial cell of proximal renal tubule]
17. DAG [epithelial cell of proximal renal tubule] leads to PKC [epithelial cell of proximal renal tubule]
18. PKC [epithelial cell of proximal renal tubule] leads to Negative Met regulation [epithelial cell of proximal renal tubule]
19. IP3 [epithelial cell of proximal renal tubule] leads to Ca²⁺ [epithelial cell of proximal renal tubule]
20. Ca²⁺ [epithelial cell of proximal renal tubule] leads to Negative Met regulation [epithelial cell of proximal renal tubule]
21. GAB1 [epithelial cell of proximal renal tubule] leads to GRB2 [epithelial cell of proximal renal tubule]
22. GAB1 [epithelial cell of proximal renal tubule] leads to (CRK, CRKL)
23. GAB1 [epithelial cell of proximal renal tubule] leads to PTPN11 [epithelial cell of proximal renal tubule]
24. GAB1 [epithelial cell of proximal renal tubule] leads to (PIK3CA, PIK3CB, PIK3CD, PIK3R1, PIK3R2, PIK3R3)
25. GRB2 [epithelial cell of proximal renal tubule] leads to (SOS1, SOS2)
26. (SOS1, SOS2) leads to (HRAS, KRAS, NRAS)
27. (HRAS, KRAS, NRAS) leads to (ARAF, RAF1 {P at Thr491}, BRAF {P at Ser614})
28. (HRAS, KRAS, NRAS) leads to (RAC1, CDC42)
29. (ARAF, RAF1 {P at Thr491}, BRAF {P at Ser614}) leads to (MAP2K1 {P at Ser218, P at Ser222}, MAP2K2 {P at Ser222, P at Ser226})
30. (MAP2K1 {P at Ser218, P at Ser222}, MAP2K2 {P at Ser222, P at Ser226}) leads to (MAPK1 {P at Tyr187, P at Thr185}, MAPK3 {P at Tyr204, P at Thr202})
31. (MAPK1 {P at Tyr187, P at Thr185}, MAPK3 {P at Tyr204, P at Thr202}) leads to (ETS1 {P at Thr38}, JUN {P at Ser63, P at Ser73})
32. (ETS1 {P at Thr38}, JUN {P at Ser63, P at Ser73}) leads to Invasion; Migration; Cell junction
33. (ETS1 {P at Thr38}, JUN {P at Ser63, P at Ser73}) leads to Cell cycle progression Proliferation [nucleus]
34. (RAC1, CDC42) leads to PAK (PAK4, BUB1B-PAK6, PAK1, PAK2, PAK3, PAK6 (BUB1B-PAK6), PAK5)
35. PAK (PAK4, BUB1B-PAK6, PAK1, PAK2, PAK3, PAK6 (BUB1B-PAK6), PAK5) leads to Cell polarity Actin cytoskeleton Motility [epithelial cell of proximal renal tubule]
36. (CRK, CRKL) leads to RAPGEF1 [epithelial cell of proximal renal tubule]
37. RAPGEF1 [epithelial cell of proximal renal tubule] leads to (RAP1A, RAP1B)
38. (RAP1A, RAP1B) leads to Invasion; Migration; Cell junction
39. PTPN11 [epithelial cell of proximal renal tubule] leads to (MAPK1 {P at Tyr187, P at Thr185}, MAPK3 {P at Tyr204, P at Thr202})
40. (PIK3CA, PIK3CB, PIK3CD, PIK3R1, PIK3R2, PIK3R3) leads to (AKT1 {P at Thr308, P at Ser473}, AKT2, AKT3)
41. (PIK3CA, PIK3CB, PIK3CD, PIK3R1, PIK3R2, PIK3R3) leads to Invasion; Migration; Cell junction
42. (AKT1 {P at Thr308, P at Ser473}, AKT2, AKT3) inhibits BAD {P at Ser99} [epithelial cell of proximal renal tubule]
43. BAD {P at Ser99} [epithelial cell of proximal renal tubule] leads to Survival [epithelial cell of proximal renal tubule]
44. STAT3 [epithelial cell of proximal renal tubule] leads to CRK [epithelial cell of proximal renal tubule]
45. CRK [epithelial cell of proximal renal tubule] leads to MAPK8 [epithelial cell of proximal renal tubule]
46. MAPK8 [epithelial cell of proximal renal tubule] leads to Transformation [epithelial cell of proximal renal tubule]
47. foretinib inhibits VEGFR (KDR) [epithelial cell of proximal renal tubule]
48. VEGFR (KDR) [epithelial cell of proximal renal tubule] leads to (PIK3CA, PIK3CB, PIK3CD, PIK3R1, PIK3R2, PIK3R3)
49. VEGFR (KDR) [epithelial cell of proximal renal tubule] leads to (HRAS, KRAS, NRAS)
50. VEGFA [endothelial cell] binds VEGFR (KDR) [epithelial cell of proximal renal tubule] (PMID 24812413)
51. (TFE3, PRCC) -> CDKN1A [nucleus] (transcription/translation)

Genes and proteins (60): HGF, VEGFA, PIK3CA, STAT3, MAPK8, CBL, PLCG1, KDR, MET, GAB1, GRB2, SOS1, SOS2, HRAS, KRAS, NRAS, CRK, CRKL, RAPGEF1, PTPN11, RAP1A, RAP1B, ARAF, RAF1, BRAF, RAC1, CDC42, PAK4, BUB1B-PAK6, PAK1, PAK2, PAK3, PAK5, MAP2K1, MAP2K2, MAPK1, MAPK3, PIK3CB, PIK3CD, PIK3R1, PIK3R2, PIK3R3, AKT1, AKT2, AKT3, BAD, ETS1, JUN, ALK, STRN, INSL3, JAK3, ELOA, RPL11, C8orf34, PTK2, SRC, TFE3, PRCC, CDKN1A

Metabolites: foretinib (Wikidata Q5469311), PIP3 (CHEBI:16618), tivantinib (Wikidata Q17123902), DAG (CHEBI:18035), IP3 (CHEBI:84244), Ca²⁺ (CHEBI:29108)

Diagram labels: Endothelial cell; Epithelial cell of proximal renal tubule; Nucleus
Literature for components:
- MET {P at Tyr1356, P at Tyr1234, P at Tyr1235, P at Tyr1349}: PMID 11114738
References:
- Hornbeck PV et al. (2015) PhosphoSitePlus, 2014: mutations, PTMs and recalibrations. Nucleic Acids Res. PMID 25514926
- Furge KA et al. (2000) Met receptor tyrosine kinase: enhanced signaling through adapter proteins. Oncogene. PMID 11114738
- Cecchi F et al. (2010) Targeting the HGF/Met signalling pathway in cancer. Eur J Cancer. PMID 20303741
- Organ SL et al. (2011) An overview of the c-MET signaling pathway. Ther Adv Med Oncol. PMID 22128289
- Giubellino A et al. (2009) Targeting the Met signaling pathway in renal cancer. Expert Rev Anticancer Ther. PMID 19496715
- Fay AP et al. (2014) MET as a target in papillary renal cell carcinoma. Clin Cancer Res. PMID 24812413
- Linehan WM et al. (2016) Comprehensive Molecular Characterization of Papillary Renal-Cell Carcinoma. N Engl J Med. PMID 26536169
- Appleman LJ (2011) MET signaling pathway: a rational target for cancer therapy. J Clin Oncol. PMID 22042966